A KEGG ortholog group

Reactions catalysed:
- Aldehyde + NAD+ + H2O <=> Fatty acid + NADH + H+ (R00631)
- Acetaldehyde + NAD+ + H2O <=> Acetate + NADH + H+ (R00710)
- 3-Aminopropanal + NAD+ + H2O <=> beta-Alanine + NADH + H+ (R00904)
- D-Glyceraldehyde + NAD+ + H2O <=> D-Glycerate + NADH + H+ (R01752)
- 4-Aminobutyraldehyde + NADP+ + H2O <=> 4-Aminobutanoate + NADPH + H+ (R01986)
- 4-Aminobutyraldehyde + NAD+ + H2O <=> 4-Aminobutanoate + NADH + H+ (R02549)
- Indole-3-acetaldehyde + NAD+ + H2O <=> Indole-3-acetate + NADH + H+ (R02678)
- 2-Propynal + NAD+ + H2O <=> Propynoate + NADH + H+ (R02940)
- D-Glucuronolactone + NAD+ + 2 H2O <=> D-Glucarate + NADH + H+ (R02957)
- 4-Trimethylammoniobutanal + NAD+ + H2O <=> 4-Trimethylammoniobutanoate + NADH + H+ (R03283)
- (S)-Methylmalonate semialdehyde + NAD+ + H2O <=> Methylmalonate + NADH + H+ (R03869)
- Imidazole-4-acetaldehyde + NAD+ + H2O <=> Imidazole-4-acetate + NADH + H+ (R04065)
- 3alpha,7alpha-Dihydroxy-5beta-cholestan-26-al + NAD+ + H2O <=> 3alpha,7alpha-Dihydroxy-5beta-cholestanate + NADH + H+ (R04506)
- 5-Hydroxyindoleacetaldehyde + NAD+ + H2O <=> 5-Hydroxyindoleacetate + H+ + NADH (R04903)
- N4-Acetylaminobutanal + NAD+ + H2O <=> 4-Acetamidobutanoate + NADH + H+ (R05050)

Pathways:
- Glycolysis / Gluconeogenesis (map00010)
- Ascorbate and aldarate metabolism (map00053)
- Fatty acid degradation (map00071)
- Valine, leucine and isoleucine degradation (map00280)
- Lysine degradation (map00310)
- Arginine and proline metabolism (map00330)
- Histidine metabolism (map00340)
- Tryptophan metabolism (map00380)
- beta-Alanine metabolism (map00410)
- Glycerolipid metabolism (map00561)
- Pyruvate metabolism (map00620)
- Metabolic pathways (map01100)
- Biosynthesis of secondary metabolites (map01110)
- Microbial metabolism in diverse environments (map01120)
- Alcoholic liver disease (map04936)

Modules:
- GABA biosynthesis, eukaryotes, putrescine => GABA (M00135)

Functional classification:
- Enzymes > 1. Oxidoreductases > 1.2  Acting on the aldehyde or oxo group of donors > 1.2.1  With NAD+ or NADP+ as acceptor > 1.2.1.3  aldehyde dehydrogenase (NAD+)
- Enzymes > 1. Oxidoreductases > 1.2  Acting on the aldehyde or oxo group of donors > 1.2.1  With NAD+ or NADP+ as acceptor > 1.2.1.47  4-trimethylammoniobutyraldehyde dehydrogenase

Name of this ortholog: aldehyde dehydrogenase family 9 member A1
KEGG ortholog K00149
Symbol: ALDH9A1
EC: 1.2.1.47, 1.2.1.3

Genes in model organisms:
- Homo sapiens (human): ALDH9A1
- Mus musculus (house mouse): Aldh9a1
- Caenorhabditis elegans (nematode): alh-11, alh-12
- Rattus norvegicus (rat): Aldh9a1
- Danio rerio (zebrafish): aldh9a1a.1, aldh9a1a.2, aldh9a1b

Cross-references:
- GO: 0047105 0004029

References:
- Vaz FM et al. Molecular and biochemical characterization of rat gamma-trimethylaminobutyraldehyde dehydrogenase and evidence for the involvement of human aldehyde dehydrogenase 9 in carnitine biosynthesis. J Biol Chem 275:7390-4 (2000) doi:10.1074/jbc.275.10.7390
